Neoglucobrassicin (cpd05335) in ModelSEED biochemistry

formula C17H21N2O10S2, charge -1, mass 477.0; SMILES COn1cc(C/C(=N/OS(=O)(=O)[O-])S[C@@H]2O[C@H](CO)[C@@H](O)[C@H](O)[C@H]2O)c2ccccc21; InChIKey PKKMITFKYRCCOL-JMZFCNQTSA-M

Synonyms: 1-Methoxy-3-indolylmethyl glucosinolate; 1-Methoxy-3-indolylmethylglucosinolate; 1-methoxy-3-indolylmethyl-glucosinolate

KEGG C08424; MetaCyc 1-METHOXY-3-INDOLYLMETHYL-GLUCOSINOLATE

Formed in:
- Glucobrassicin => Neoglucobrassicin (rxn23774)
- 1-hydroxy-3-indolylmethyl glucosinolate <=> Neoglucobrassicin (rxn28965)
- S-Adenosyl-L-methionine + 1-hydroxyglucobrassicin <=> S-Adenosyl-homocysteine + H+ + Neoglucobrassicin (rxn48396)